Microbiome Signatures in Advanced Gastric Cancer: Emerging Biomarkers for Risk Stratification, Therapy Guidance, and Prognostic Insight
Microbiome Signatures in Advanced Gastric Cancer: Emerging Biomarkers for Risk Stratification, Therapy Guidance, and Prognostic Insight. Kyung-il John Kim, et al. Int J Mol Sci. 2026 Feb;27(3). PMC12898107, F2

Upregulation of type I IFN signaling by Bifidobacterium and Lactobacillus rhamnosus GG via the cGAS/STING pathway leading to enhanced CD8+ T cell activity

Possible Homo sapiens genes, matched automatically to the figure's text: CGAS, IRF1, IRF7
